EC 1.2.1.62: 4-formylbenzenesulfonate dehydrogenase

Reaction catalysed:
- 4-formylbenzenesulfonate + NAD(+) + H2O = 4-sulfobenzoate + NADH + 2 H(+)
Comments:
- Involved in the toluene-4-sulfonate degradation pathway.
Class: Oxidoreductases (EC 1.-.-.-) > Acting on the aldehyde or oxo group of donors (EC 1.2.-.-) > With NAD(+) or NADP(+) as acceptor (EC 1.2.1.-)
Rhea reactions: 4-formylbenzenesulfonate + NAD(+) + H2O = 4-sulfobenzoate + NADH + 2 H(+) (RHEA:18833)

Swiss-Prot proteins (2 in 1 organisms):
- Comamonas testosteroni (Pseudomonas testosteroni): tsaD1 (P94682), tsaD2 (Q9AHG1)
